One subsystem of Published model iPP668, a genome-scale metabolic model of an organism that the file does not name: 1 reaction.
The model file names no subsystems; reactions are grouped by the subsystem or pathway that their identifiers have in BiGG, VMH, KEGG or MetaCyc, so a group may be only a fragment of its pathway.

reaction | equation | compartment | EC | gene rule | PMID
Geranylgeranyltranstransferase | ggdp + ipdp → pendp + ppi | cytoplasm | 2.5.1.81 | - | -

Subsystem: Terpenoid backbone biosynthesis